One subsystem of Bordbar2011_TissueSpecific-Hepatocyte_MetabolicNetwork (BioModels MODEL1111070001), a genome-scale metabolic model of Homo sapiens: 1 reaction and 3 genes.

1. triglycerol synthesis, hepatocyte
   0.001 1,2-Diacylglycerol, human hepatocyte + 0.001 average fatty-acyl CoA, human hepatocyte -> Coenzyme A + 0.001 triglyceride, hepatocyte  (cytoplasm)
   Genes: NM_012079.3 or NM_032564.2 or NM_178176.2

Subsystem: Triacylglycerol Synthesis